UBP16 (SGD:S000005993)
Organism: Saccharomyces cerevisiae S288C
Type: Gene Ontology causal activity model

Annotated activities:
- UBP16 has cysteine-type deubiquitinase activity [PMID 8982460]
- UBP16 acts in protein deubiquitination [PMID 8982460]
Other statements:
- UBP16 (located in mitochondrial outer membrane) [PMID 12914939]
- UBP16 (located in mitochondrion) [PMID 24769239]